Endothelium-dependent hyperpolarization (EDH) in microcirculation
The Emerging Role of Endothelial Ion Channels in the Control of Human Microcirculation. Francesco Moccia, et al. Int J Mol Sci. 2026 Feb;27(3). PMC12898815, F4

Proposed mechanism of endothelium-dependent hyperpolarization (EDH) in microcirculation. Enhanced neuronal or skeletal muscle activity promotes the accumulation of K+ in the extracellular space (up to 8–10 mM). Elevated extracellular K+ ([K+]0) activates KIR2.1 channels, inducing membrane hyperpolarization (−ΔVm) in capillary endothelial cells (cECs). The hyperpolarizing signal rapidly propagates through homocellular gap-junctions and reaches the arteriole-capillary transition zone, which is ensheathed by contractile pericytes, as well as the endothelium of terminal arterioles (aEC). Herein, EDH increases the electrochemical gradient for Ca2+ entry through TRPV4 channels, which triggers Ca2+-induced Ca2+ release (CICR) via InsP3 receptors (InsP3Rs) in the ER. The resulting increase in [Ca2+]i activates small- and intermediate-conductance Ca2+-activated K+ channels (SKCa/IKCa). The overall endothelial hyperpolarization, supported by both KIR2.1 and SKCa/IKCa channels, is electrotonically propagated through heterocellular gap junctions to overlying pericytes/VSMCs, leading to vasodilation and redirection of blood flow toward downstream capillaries. Additionally, the enhanced endothelial Ca2+ signaling activity mediated by TRPV4 channels and InsP3Rs may stimulate eNOS to elicit NO-dependent local vasodilation. Endothelial electrical signals in capillary microcirculation may also be triggered, but not retrogradely propagated, by adenosine, which activates KATP channels through the Gs﻿-coupled A2A receptor and cyclic adenosine monophosphate (cAMP)/protein kinase A (PKA) pathway. This schematic is based upon the following references: [1,4,6,9,37,57,68,69,70,71,72,73]

Text mining of the figure suggests these Homo sapiens genes: KCNJ2, TRPV4, PRKAR1A, PRKAR1B, PRKAR2A, PRKAR2B, PRKACA, PRKACB, PRKACG, ADORA2A, CALM1, CALM2, CALM3, KRIT1, CAMKMT
